Reaction: H2O + Lycopene <-> 1-Hydroxylycopene (SABIO-RK)

Rhodobacter capsulatus: carotenoid 1,2-hydratase (EC 4.2.1.131), crtC (P17058). Source: Heterologous expression, purification, and enzymatic characterization of the acyclic carotenoid 1,2-hydratase from Rubrivivax gelatinosus (PMID 12745254).
  H2O + Lycopene => 1-Hydroxylycopene; rate law Michaelis-Menten; recombinant; pH 7.8, 28 °C; concentration(Lycopene) 1e-06 to 1.5e-05 M, Vmax 4.056e-10 mol s^-1 g^-1, Vmax/Km(Lycopene) 0.1833 l g^-1 s^-1, Km(Lycopene) 2.21e-05 M
Rubrivivax gelatinosus: carotenoid 1,2-hydratase (EC 4.2.1.131).
  H2O + Lycopene => 1-Hydroxylycopene; rate law Michaelis-Menten; recombinant; pH 7.8, 28 °C; Vmax/Km(Lycopene) 0.05556 l g^-1 s^-1, concentration(Lycopene) 2e-06 to 4e-05 M, Vmax 1.5e-10 mol s^-1 g^-1, Km(Lycopene) 2.69e-05 M